Organism: Homo sapiens
Type: enzyme
EC: 2.7.11.1
Location: Membrane; Single-pass membrane protein (Potential)
General function: Involved in protein kinase activity
Specific function: Phosphorylates PPP1C, phosphorylase b and CFTR
Domains: Pkinase_Tyr (PF07714)

Associated metabolites
Adenosine triphosphate; ADP

Gene Ontology
Component: membrane part; cell part; intrinsic to membrane; integral to membrane
Function: protein kinase activity; protein serine/threonine kinase activity; protein tyrosine kinase activity; binding; protein binding; atp binding; adenyl ribonucleotide binding; adenyl nucleotide binding; purine nucleoside binding; nucleoside binding; kinase activity; transferase activity, transferring phosphorus-containing groups; transferase activity; catalytic activity
Process: protein amino acid autophosphorylation; phosphate metabolic process; metabolic process; phosphorylation; protein amino acid phosphorylation; cellular metabolic process; phosphorus metabolic process

References
PMID 19690332, PMID 17081983, PMID 12690205, PMID 12853948, PMID 17344846, PMID 10470851, PMID 12393858, PMID 15005709, PMID 16887929

Protein: Serine/threonine-protein kinase LMTK2 (gene LMTK2, UniProt Q8IWU2, HMDBP11572, locus 7q21.3); also called Apoptosis-associated tyrosine kinase 2, Brain-enriched kinase, CDK5/p35-regulated kinase, CPRK, Kinase/phosphatase/inhibitor 2, Lemur tyrosine kinase 2, Serine/threonine-protein kinase KPI-2, hBREK